Relations of Homo sapiens TTC16 in Comparative Toxicogenomics Database, through Pathway Commons

TTC16 is affected by diazinon [PMID 22964155]; paraoxon [PMID 24413757]; valproic acid [PMID 29154799].